Rps2 (MGI:MGI:105110)
GO-CAM causal activity model. Organism: Mus musculus.

Annotated activities:
- Rps2 acts causally upstream of or within cellular response to interleukin-4 [direct assay: PMID 9798653]